THI6 (SGD:S000006135)
GO-CAM causal activity model. Organism: Saccharomyces cerevisiae S288C.

Annotated activities:
- THI6 has hydroxyethylthiazole kinase activity [mutant phenotype: PMID 7982968]
- THI6 acts in thiamine biosynthetic process [mutant phenotype: PMID 7982968]
- THI6 has thiamine-phosphate diphosphorylase activity [mutant phenotype: PMID 7982968]
Other statements:
- THI6 (located in cytoplasm) [high throughput direct assay: PMID 11914276]
- THI6 (located in cytosol) [direct assay: PMID 16850348]